Possible Homo sapiens genes, matched automatically to the figure's text: CD4, LAT, LCK, GRB2, CDC42

Caption: Proximal signaling events in the TCR-coupled signaling pathway. Interactions between the TCR and peptide-MHC results in the activation of Lck, a member of the Src family of tyrosine kinases. Lck then phosphorylates the two-tyrosine residues within the ITAMs of the CD3 and ζ chains. A second tyrosine kinase, ZAP-70, is specifically recruited to biphosphorylated ITAMs. Phosphorylation of ZAP-70 by Lck results in its activation. ZAP-70 and Lck phosphorylate and activate several downstream target proteins eventually leading to Ras activation, calcium mobilization, and actin cytoskeleton rearrangements, and ultimately to the activation of transcription factors.
Paper: ITAM-mediated Signaling by the T-Cell Antigen Receptor. Paul E. Love, et al. Cold Spring Harb Perspect Biol. 2010 Jun;2(6):a002485. PMC2869518, F3
Pathway figure: Proximal signaling events in the TCR-coupled signaling pathway
